Pathway figure: Conceptual schema of our hypothesis for the role of exogenous vs
Paper: Fructose contributes to the Warburg effect for cancer growth. Takahiko Nakagawa, et al. Cancer Metab. 2020;8:16. PMC7350662, F1

Caption: The conceptual schema of our hypothesis for the role of exogenous vs. endogenous fructose for the Warburg effect and cancer growth. AR, aldose reductase; FK, fructokinase; SDH, sorbitol dehydrogenase; PPP, pentose phosphate pathway; NAFLD, non-alcoholic fatty liver disease
